Organism: Pseudomonas putida (strain ATCC 47054 / DSM 6125 / CFBP 8728 / NCIMB 11950 / KT2440)

Sub-pathway: betaine aldehyde from choline (cytochrome c reductase route)
Step 1 of 1: Oxygen-dependent choline dehydrogenase, gene betA (PP_5064), UniProt Q88CW6, EC 1.1.99.1, 1.2.1.8
  choline + A = betaine aldehyde + AH2 [RHEA:17433]
  betaine aldehyde + NAD(+) + H2O = glycine betaine + NADH + 2 H(+) [RHEA:15305]
  Cofactors: FAD
  Evidence for the pathway: by sequence model

Sub-pathway: betaine from betaine aldehyde
Step 1 of 1: Betaine aldehyde dehydrogenase, gene betB (PP_5063), UniProt Q88CW7, EC 1.2.1.8
  betaine aldehyde + NAD(+) + H2O => glycine betaine + NADH + 2 H(+) [RHEA:15305]
  Cofactors: K(+)
  Evidence for the pathway: by sequence model

Pathway: betaine biosynthesis via choline pathway (amine and polyamine biosynthesis) in Pseudomonas putida (strain ATCC 47054 / DSM 6125 / CFBP 8728 / NCIMB 11950 / KT2440).
